Polyprenyl Metabolism in an organism that the file does not name
Subsystem of OptFlux repository model iCyj826, a genome-scale metabolic model of an organism that the file does not name. It holds 1 reaction and 1 gene.
The model file names no subsystems; reactions are grouped by the subsystem or pathway that their identifiers have in BiGG, VMH, KEGG or MetaCyc, so a group may be only a fragment of its pathway.

1. 2C-methyl-D-erythritol 2,4 cyclodiphosphate dehydratase
   NADH + 2-C-methyl-D-erythritol2-4-cyclodiphosphate → H2O + NAD + 1-Hydroxy-2-methyl-2-butenyl 4-diphosphate  (cytosol)
   Genes: Cyan7822_1548